kynureninase
KEGG ortholog K01556
Symbol: KYNU, kynU
EC: 3.7.1.3

[Reactions catalysed]
- L-Kynurenine + H2O <=> Anthranilate + L-Alanine (R00987)
- 3-Hydroxy-L-kynurenine + H2O <=> 3-Hydroxyanthranilate + L-Alanine (R02668)
- L-Formylkynurenine + H2O <=> Formylanthranilate + L-Alanine (R03936)

[Pathways]
- Tryptophan metabolism (map00380)
- Metabolic pathways (map01100)
- Biosynthesis of cofactors (map01240)

[Modules]
- Tryptophan metabolism, tryptophan => kynurenine => 2-aminomuconate (M00038)
- NAD biosynthesis, tryptophan => quinolinate => NAD (M00912)

[Diseases]
- Hydroxykynureninuria (H01583)
- Vertebral, cardiac, renal, and limb defects syndrome (H02087)

[Functional classification]
- Enzymes > 3. Hydrolases > 3.7  Acting on carbon-carbon bonds > 3.7.1  In ketonic substances > 3.7.1.3  kynureninase

[Genes in model organisms]
- Homo sapiens (human): KYNU
- Mus musculus (house mouse): Kynu
- Caenorhabditis elegans (nematode): kynu-1
- Saccharomyces cerevisiae (budding yeast): BNA5
- Rattus norvegicus (rat): Kynu
- Danio rerio (zebrafish): kynu
- Pseudomonas aeruginosa PAO1: kynU

[Cross-references]
- COG: COG3844
- GO: 0030429

[References]
- Alberati-Giani D et al. Isolation and expression of a cDNA clone encoding human kynureninase. Eur J Biochem 239:460-8 (1996) PMID:8706755
